MNXR185639: reaction in the MetaNetX namespace

Reaction: (S)-2-amino-6-oxohexanoate (MNXM1364547) + NADP(+) (MNXM5) + ACP (MNXM740696) = O-(S-L-2-aminoadipylpantetheine-4'-phosphoryl)-L-serine residue (MNXM146205) + NADPH (MNXM738702)
Not balanced or not checked.

The same reaction in each source database:
- ModelSEED rxn44281: NADP + Allysine + ACP = NADPH + H+ + 2-Aminoadipyl-LYS2
